TMEM97 (Homo sapiens): relations recorded in Comparative Toxicogenomics Database
This database curates links between chemicals and genes. Its gene-to-gene pairs are inferred by rule, often only because both genes are linked to the same chemical, so the cited papers may not show a direct effect.

TMEM97 catalyses a step that follows the step catalysed by ABCA1 [PMID 15983222, 18070364, 20655299, 22022523]; ABCG5 [PMID 15696852, 18070364]; ABCG8 [PMID 15696852, 18070364]; AGER [PMID 18070364, 20372816]; APOA1 [PMID 15983222, 18070364, 19797938, 23041272, 25204422]; CAV3 [PMID 18070364, 19221014]; CETP [PMID 18070364]; CYP7A1 [PMID 18070364, 30709899]; DHCR24 [PMID 18070364, 23042211]; DHCR7 [PMID 16446309, 18070364]; FGF19 [PMID 18070364, 30996006]; HMGCR [PMID 18070364]; IRS1 [PMID 10591678, 18070364]; LDLR [PMID 12477733, 16477808, 18070364]; MIR125A [PMID 18070364, 33952798]; MSR1 [PMID 18070364, 20372816]; MVK [PMID 12477733, 18070364]; NR1H4 [PMID 18070364, 30996006]; PLD2 [PMID 16118212, 18070364]; PON1 [PMID 16229851, 16331452, 18070364]; PPARG [PMID 12044893, 16946405, 18070364, 20372816]; SRC [PMID 18070364, 30996006]; SREBF2 [PMID 16946405, 18070364, 28057006, 33677747]; UBE2I [PMID 18070364, 33677747]; VDR [PMID 18070364, 25498546].
TMEM97 controls consumption of cholesterol [PMID 18070364].
TMEM97 has its expression controlled by IFNA1 [PMID 20370541]; IFNA13 [PMID 20370541]; INS [PMID 28628672]; PPARA [PMID 19710929]; TP53 [PMID 19946333].
TMEM97 is affected by (-)-epigallocatechin 3-gallate [PMID 32512070]; 17beta-estradiol [PMID 16474171, 19167446]; 2,3,7,8-tetrachlorodibenzodioxine [PMID 20106945, 20159946, 21570461, 21632981, 22574217, 26238291 and 1 more]; 2-palmitoylglycerol [PMID 37199045]; 3-isobutyl-1-methyl-7H-xanthine [PMID 28628672]; 3-methylcholanthrene [PMID 20348232]; 4,4'-sulfonyldiphenol [PMID 28628672, 31601247]; Arsenic Trioxide [PMID 20458559]; Copper [PMID 20971185]; Enterolactone [PMID 19167446]; Lactic Acid [PMID 30851411]; N(alpha)-methyl-L-tryptophan [PMID 31054353]; Resveratrol [PMID 19167446]; aflatoxin B1 [PMID 19770486, 27153756, 30157460]; all-trans-retinoic acid [PMID 23724009, 33167477]; alpha phellandrene [PMID 25075043]; aristolochic acid A [PMID 33212167]; atrazine [PMID 22378314, 31315571]; avobenzone [PMID 31016361]; azoxystrobin [PMID 33512557]; benzo[a]pyrene [PMID 20064835, 27901495]; benzo[a]pyrene diol epoxide I [PMID 20018196]; bis(2-chloroethyl) sulfide [PMID 25102026]; bisphenol A [PMID 16474171, 25181051, 30248606, 30903817, 31601247, 32145629 and 1 more]; cadmium sulfate [PMID 18654764].
TMEM97 is affected by caffeine [PMID 11793227]; cobalt dichloride [PMID 18654764]; copper(II) chloride [PMID 34921933]; coumestrol [PMID 19167446]; cyclosporin A [PMID 20106945]; dexamethasone [PMID 28628672]; diallyl trisulfide [PMID 34995734]; doxorubicin [PMID 29803840]; ethyl methanesulfonate [PMID 23649840]; folic acid [PMID 24657277]; formaldehyde [PMID 23649840]; fulvestrant [PMID 31601247]; genistein [PMID 16474171]; hydroquinone [PMID 31256213]; indometacin [PMID 28628672]; isotretinoin [PMID 20436886]; lead(II) chloride [PMID 18654764]; leflunomide [PMID 28988120]; methotrexate [PMID 24657277]; methyl methanesulfonate [PMID 23649840]; methylarsonous acid [PMID 23487506]; nickel atom [PMID 24768652, 25583101]; paracetamol [PMID 11793227, 29067470]; phenethyl isothiocyanate [PMID 26678675]; pirinixic acid [PMID 19710929].
TMEM97 is affected by polychlorobiphenyl [PMID 16474171]; progesterone [PMID 18070364]; pyrimidifen [PMID 33512557]; rotenone [PMID 19013527, 33512557]; sodium arsenite [PMID 28595984, 34032870]; sunitinib [PMID 31533062]; tebuconazole [PMID 30458266]; testosterone [PMID 33359661]; thapsigargin [PMID 22378314]; thifluzamide [PMID 33512557]; thimerosal [PMID 27188386]; thioacetamide [PMID 11793227]; troglitazone [PMID 19140230]; tunicamycin [PMID 22378314]; urethane [PMID 28818685]; valproic acid [PMID 21427059, 23179753, 25979313, 28001369, 29154799, 29501571]; zidovudine [PMID 20370541]; zoledronic acid [PMID 24714768].
TMEM97 is in a complex with AHR.